GRPEL2: pathway-derived functional interactions
Reactome functional interaction network. Organism: Homo sapiens.

GRPEL2 is acted on by [catalysis] PMPCA, PMPCB.
GRPEL2 is functionally linked, without direction, to [same complex, shared input] NDUFB8, OTC.
GRPEL2 is functionally linked, without direction, to [same complex] DNAJC19, HSPA9, PAM16, TIMM17A, TIMM17B, TIMM21, TIMM23, TIMM44, TIMM50.